Target: PARP2
Organism: Homo sapiens
Identifier: Q9UGN5
Protein name: Poly [ADP-ribose] polymerase 2

Regulation collected from pathway and interaction resources:
Signalling regulators without a cited paper, each inhibits PARP2: CASP3, CASP7, CASP9, GZMB [KEGG]
E2F4 (Transcription factor E2F4) regulates transcription of PARP2 [HTRIdb; PMID 17531812]
hsa-miR-4796-5p targets the mRNA of PARP2 [miRTarBase; PMID 37460775]
Small molecules without a cited paper, each acts on PARP2: 135565082, 23725625, 24958200, 9931954 [CancerDrugsDB]
Binding partners, no direction known: APLF [HINT, IntAct, Lit-BM-17; PMID 21812934, 33961781, 26186194]; CENPB [HPRD, SPIKE; PMID 12217960, 16713569]; PARP1 [BioGRID, HINT, HPRD; PMID 11948190, 19629035, 35271311, 12217960]

Intercellular roles and location: intracellular, receptor